Pathway figure: Targeting O-GlcNAcylation in ischemic stroke
Paper: Targeting O-GlcNAcylation in ischemic stroke. Xuan Li, et al. Neural Regen Res. 2022 Nov;17(11):2427-2428. PMC9120690, F1
Possible Homo sapiens genes, matched automatically to the figure's text: XBP1, GNPNAT1, PGM3, OGA
Possible Mus musculus genes, matched automatically to the figure's text: Xbp1, Gnpnat1, Pgm3, Oga, Ogt

Caption: The XBP1s/HBP/O-GlcNAc axis.Activated IRE1 splices Xbp1 mRNA, which is then translated into XBP1s protein. XBP1s, a transcriptional factor, can upregulate the expression of HBP enzymes, including GFAT (*, the rate-limiting enzyme of HBP). The HBP produces UDP-GlcNAc, which is the sugar donor for O-GlcNAcylation, a post-translational modification. Glucosamine and thiamet-G have been used to pharmacologically increase O-GlcNAcylation. ER: Endoplasmic reticulum; GFAT: glutamine fructose-6-phosphate aminotransferase; GNK: GlcNAc kinase; GNPNAT1: glucosamine-phosphate N-acetyltransferase 1; HBP: hexosamine biosynthetic pathway; IRE1: inositol-requiring enzyme 1; OGA: O-GlcNAcase; OGT: O-GlcNAc transferase; PGM3: phosphoglucomutase 3; UDP-GlcNAc: uridine diphosphate N-acetylglucosamine.
